Fosfomycin degradation pathway (EAWAG Biocatalysis/Biodegradation Database)

Fosfomycin is an antibiotic used in a single dose to treat urinary tract, respiratory, intraabdominal, obstetric-gynecologic, CNS and osetoarticular infections (WebMD Search on 21Feb05 and Gobernato et al., 2003). It is successful in 80% of cases and shows very few side effects (Gobernato et al., 2003). Adverse side effects, mainly liver toxicity, have been observed in patients with cystic fibrosis (Durupt et al., 2001). Bacterial resistance has been observed (Fillgrove et al., 2003 and Marchese et al., 2003). Because of microbial resistance, some other drugs can no longer be recommended as reliable agents. Fosfomycin remains a drug of choice for the eradication of many uncomplicated infections.
This antibiotic is biosynthesized by Streptomyces from (S)-2-hydroxypropylphosphonic acid (Liu et al., 2004). The biodegradation was initially studied in Listeria monocytogenese, but similar degradation pathways occur in many bacterial pathogens. When biodegraded, Mn(II)-dependent thiol transferases add cysteine or glutathiol residues across the epoxy bond (Fillgrove et al., 2003).
Organisms known to start this pathway: Listeria monocytogenes; Pseudomonas aeruginosa; Rhizobium huakuii.

Reactions in order from the starting compound:
1. Hydrogen (2R,3S)-3-methyloxiran-2-ylphosphonic acid (CC1OC1P(O)(O)=O) + H2O => Hydrogen (1R,2R)-1,2-dihydroxypropylphosphonic acid (C[C@@H](O)[C@H](O)P(O)(O)=O); catalysed by epoxide hydrolase (EC 3.3.2.10); rule bt0050: Epoxide to Glycol; reference: Fillgrove KL, Pakhomova S, Newcomer ME, Armstrong RN. J Am Chem Soc (2003) 125(51): 15730-1.
2. Hydrogen (2R,3S)-3-methyloxiran-2-ylphosphonic acid (CC1OC1P(O)(O)=O) + Glutathione => Hydrogen (1R,2R)-1-glutathio-2-hydroxypropylphosphonic acid (C[C@@H](O)[C@@H](SCC(NC(=O)CC[C@H](N)C([O-])=O)C(=O)NCC([O-])=O)P(O)(O)=O); catalysed by glutathione transferase (EC 2.5.1.18); reference: Fillgrove KL, Pakhomova S, Newcomer ME, Armstrong RN. J Am Chem Soc (2003) 125(51): 15730-1.
3. Hydrogen (2R,3S)-3-methyloxiran-2-ylphosphonic acid (CC1OC1P(O)(O)=O) + L-Cysteine => Hydrogen (1R,2R)-1- L-cysteine-2-hydroxypropylphosphonic acid (C[C@@H](O)[C@H](SCC(N)C([O-])=O)P(O)(O)=O); catalysed by cysteine transferase (EC 2.5.1.-); reference: Fillgrove KL, Pakhomova S, Newcomer ME, Armstrong RN. J Am Chem Soc (2003) 125(51): 15730-1.

Text map:
      Fosfomycin                  Fosfomycin                   Fosfomycin
Pseudomonas aeruginosa         Rhizobium huakuii         Listeria monocytogenes
          |                          PMY1                          |
          |                           |                            |
          | glutathione               | cysteine                   |
          | transferase               | transferase                | epoxide hydrolase
          |                           |                            |
          |                           |                            |
          v                           v                            v
  Hydrogen (1R,2R)-           Hydrogen (1R,2R)-            Hydrogen (1R,2R)-
1-glutathiol-2-hydroxy      1-L-Cysteine,2-hydroxy           1,2-dihydroxy
propylphosphonic acid       propylphosphonic acid        propylphosphonic acid